Reaction: L-leucine + L-phenylalanine = Phenylalanyl-Leucine + H2O
Mass and charge balanced.
Compounds:
- L-leucine (MNXM1106761; chebi:57427), C6H13NO2, charge 0, SMILES CC(C)C[C@H]([NH3+])C(=O)[O-]
- L-phenylalanine (MNXM741664; chebi:58095), C9H11NO2, charge 0, SMILES [NH3+][C@@H](CC1=CC=CC=C1)C(=O)[O-]
- Phenylalanyl-Leucine (MNXM744834; biggM:pheleu), C15H22N2O3, charge 0, SMILES CC(C)C[C@H](NC(=O)[C@H](N)CC1=CC=CC=C1)C(=O)O
- H2O (WATER; mnx:WATER), H2O, charge 0, SMILES [H]O[H]

The same reaction in each source database:
- BiGG: L-Leucine + L-Phenylalanine = H2O H2O + Phenylalanyl-Leucine
- VMH: Water + Phenylalanyl-Leucine => L-leucine + L-phenylalanine

Names: Metabolism (Formation/Degradation) of PheLeu

Source identifiers: BiGG PHELEUr, VMH PHELEUr
MetaNetX MNXR160650
